Automatic matches of the figure's words to Homo sapiens gene names (unchecked): AGRN, MUSK, GDF5, RAPSN, NTRK2, SGCA, SGCB, SGCD, SGCE, SGCZ, MAN2C1, MYRF

Caption: As the major signaling pathway driving AChRs clustering, Agrin diffusion, reduced MuSk activation and increased LRP4 degradation may contribute to AChRs morphological degeneration during aging, which is consistent with reduced TrkB. Then as a kind of compensatory mechanism, the expression of Sarcoglycan-α and Syntrophin was increased. MRFs could regulate AChRs gene expression and reduced MRF4 may be closely related to decreased AChR-δ and -ε in type IIa muscle fibers and increased AChRs-α, -γ, and -δ in type IIb muscle fibers at mRNA level. AChR, acetylcholine receptor; LRP4, low-density lipoprotein receptor-related protein 4; MuSk, muscle-specific kinase; Dok7, docking protein 7; Rapsyn, receptor-associated protein of the synapse; TrkB, tyrosine kinase B; MRF4, myogenic regulator factors 4.
Paper: AChRs Degeneration at NMJ in Aging-Associated Sarcopenia–A Systematic Review. Zhengyuan Bao, et al. Front Aging Neurosci. 2020;12:597811. PMC7759742, F3
Pathway figure: As the major signaling pathway driving AChRs clustering, Agrin diffusion, reduced MuSk activation and increased LRP4 degradation may contribute to AChRs morphological degeneration during aging, which is consistent with reduced TrkB
